Cyclin K-CDK12 complex
Organism: Caenorhabditis elegans
Complex Portal accession: CPX-26476
Also called: Cdk12/CycK

Cyclin-dependent protein kinase complex involved in regulation of different transcription phases. Phosphorylates the C-terminal domain (CTD) of RNA polymerase II (CPX-2625). Preferentially phosphorylates 'Ser-5' in CTD repeats that are already phosphorylated at 'Ser-7', but can also phosphorylate 'Ser-2'.

Properties: CDKs have a two-lobed structure. The amino-terminal lobe contains beta-sheets, the carboxy-terminal lobe is rich in alpha-helices, and the active site is sandwiched in-between. In the cyclin-free, monomeric form the CDK catalytic cleft is closed by a region known as the T-loop, preventing enzymatic activity. Cyclin binding leads to a conformational change, enabling activation of catalytic activity.

Gene Ontology: cyclin K-CDK12 complex (GO:0002944); cyclin-dependent protein serine/threonine kinase activity (GO:0004693); positive regulation of transcription elongation by RNA polymerase II (GO:0032968); ATP binding (GO:0005524); RNA polymerase II CTD heptapeptide repeat kinase activity (GO:0008353)

Components:
ccnk-1 (UniProt O17869)
cdk-12 (Cyclin-dependent kinase 12, UniProt P46551)

EC: 2.7.11.23
Rhea reactions: RHEA:10216
Evidence: biological system reconstruction evidence based on inference from background scientific knowledge used in manual assertion (ECO:0005547)
References: PMID 23903194, PMID 31037337